D-maltoheptaose + H2O = D-maltohexaose + alpha-D-glucose
Rhea reaction RHEA:29643

Left side:
- D-maltoheptaose [α-D-Glcp-(1→4)-α-D-Glcp-(1→4)-α-D-Glcp-(1→4)-α-D-Glcp-(1→4)-α-D-Glcp-(1→4)-α-D-Glcp-(1→4)-D-Glcp]: CHEBI:143183; formula C42H72O36, charge 0; SMILES OC[C@H]1O[C@H](O[C@H]2[C@H](O)[C@@H](O)[C@@H](O[C@H]3[C@H](O)[C@@H](O)[C@@H](O[C@H]4[C@H](O)[C@@H](O)[C@@H](O[C@H]5[C@H](O)[C@@H](O)[C@@H](O[C@H]6[C@H](O)[C@@H](O)[C@@H](O[C@H]7[C@H](O)[C@@H](O)C(O)O[C@@H]7CO)O[C@@H]6CO)O[C@@H]5CO)O[C@@H]4CO)O[C@@H]3CO)O[C@@H]2CO)[C@H](O)[C@@H](O)[C@@H]1O
- H2O [water]: CHEBI:15377; formula H2O, charge 0; SMILES O
Right side:
- D-maltohexaose [α-D-Glcp-(1→4)-α-D-Glcp-(1→4)-α-D-Glcp-(1→4)-α-D-Glcp-(1→4)-α-D-Glcp-(1→4)-D-Glcp]: CHEBI:143182; formula C36H62O31, charge 0; SMILES OC[C@H]1O[C@H](O[C@H]2[C@H](O)[C@@H](O)[C@@H](O[C@H]3[C@H](O)[C@@H](O)[C@@H](O[C@H]4[C@H](O)[C@@H](O)[C@@H](O[C@H]5[C@H](O)[C@@H](O)[C@@H](O[C@H]6[C@H](O)[C@@H](O)C(O)O[C@@H]6CO)O[C@@H]5CO)O[C@@H]4CO)O[C@@H]3CO)O[C@@H]2CO)[C@H](O)[C@@H](O)[C@@H]1O
- alpha-D-glucose [α-D-glucose]: CHEBI:17925; formula C6H12O6, charge 0; SMILES OC[C@H]1O[C@H](O)[C@H](O)[C@@H](O)[C@@H]1O
Reaction SMILES (left to right): OC[C@H]1O[C@H](O[C@H]2[C@H](O)[C@@H](O)[C@@H](O[C@H]3[C@H](O)[C@@H](O)[C@@H](O[C@H]4[C@H](O)[C@@H](O)[C@@H](O[C@H]5[C@H](O)[C@@H](O)[C@@H](O[C@H]6[C@H](O)[C@@H](O)[C@@H](O[C@H]7[C@H](O)[C@@H](O)C(O)O[C@@H]7CO)O[C@@H]6CO)O[C@@H]5CO)O[C@@H]4CO)O[C@@H]3CO)O[C@@H]2CO)[C@H](O)[C@@H](O)[C@@H]1O.[H]O[H]>>OC[C@H]1O[C@H](O[C@H]2[C@H](O)[C@@H](O)[C@@H](O[C@H]3[C@H](O)[C@@H](O)[C@@H](O[C@H]4[C@H](O)[C@@H](O)[C@@H](O[C@H]5[C@H](O)[C@@H](O)[C@@H](O[C@H]6[C@H](O)[C@@H](O)C(O)O[C@@H]6CO)O[C@@H]5CO)O[C@@H]4CO)O[C@@H]3CO)O[C@@H]2CO)[C@H](O)[C@@H](O)[C@@H]1O.OC[C@H]1O[C@H](O)[C@H](O)[C@@H](O)[C@@H]1O
Status: approved, chemically balanced.
Cross-references: MetaCyc RXN-14283

Enzymes curated in Swiss-Prot (1 proteins, 1 organisms):
- Homo sapiens (Human): MGAM, Maltase-glucoamylase (O43451; physiological direction left-to-right; experimental; PMID:22058037)

Literature: PMID:22058037, PMID:9529892, PMID:18036614
